hutP regulon
Bacillus subtilis 168, CoryneRegNet 7

Regulator gene: BSU_39340, transcriptional antiterminator

Targets (1):
Operon starting at BSU_39340
  - hutH (BSU_39350), histidine ammonia-lyase (histidase): site CGATAGGGGGCTATGCGTGAAAACAGAAGTTCACAGCATAGCTCCTTTTTGT, experimental (DBTBS), PMID 8071225, 10712704
